Organism: Methylococcus capsulatus (strain ATCC 33009 / NCIMB 11132 / Bath)

Sub-pathway: L-methionine from L-homocysteine (MetE route)
Step 1 of 1: 5-methyltetrahydropteroyltriglutamate--homocysteine methyltransferase, gene metE (MCA2260), UniProt Q605M0, EC 2.1.1.14
  5-methyltetrahydropteroyltri-L-glutamate + L-homocysteine = tetrahydropteroyltri-L-glutamate + L-methionine [RHEA:21196]
  Cofactors: Zn(2+)
  Function: Catalyzes the transfer of a methyl group from 5-methyltetrahydrofolate to homocysteine resulting in methionine formation.
  Evidence for the pathway: by sequence model

Sub-pathway: O-succinyl-L-homoserine from L-homoserine
Step 1 of 1: Homoserine O-succinyltransferase, gene metAS (MCA1876), UniProt Q606Y5, EC 2.3.1.46
  L-homoserine + succinyl-CoA = O-succinyl-L-homoserine + CoA [RHEA:22008] PMID:28581482
  Location: Cytoplasm
  Function: Transfers a succinyl group from succinyl-CoA to L-homoserine, forming succinyl-L-homoserine.
  Evidence for the pathway: by sequence model

Pathway: L-methionine biosynthesis via de novo pathway (amino-acid biosynthesis) in Methylococcus capsulatus (strain ATCC 33009 / NCIMB 11132 / Bath).
